Curated chemical-gene interactions, Comparative Toxicogenomics Database
Organism: Rattus norvegicus

The compound results in increased expression of mRNA:
- Aaas, Abce1, Abhd16a, Acer3, Acly, Aco1, Acp5, Actr2, Acy1, Ada, Adra1d, Agfg1, Ahcyl2, Aida, Akt1, Aldh7a1, Alg8, Alkbh6, Amdhd2, Ankrd13a, Ano1, Ano10, Ap2a1, Ap3d1, Aqr, Arhgap25, Arhgef7, Arnt2, Arpc3, Asf1b, Atic, Atp1b3, Atp6ap2, Atp6v0b, Atp6v0e1, Atp6v1h, Best4, Bola3, Brix1, Btbd10, Capn7, Capza1, Casp3, Ccdc124, Ccdc47, Ccnd1, Cd300le, Cdc42, Cdc42ep1, Cenpl, Cetn2, Chchd2, Chpf, Chpf2, Cinp, Cklf, Clec14a, Clic1, Clpb, Coro1c, Cox6a1, Cpsf2, Crem, Crlf2, Csf1r, Cspg4, Cxcl16, Dazap2, Dcaf13, Dclk3, Ddx39a, Dennd2d, Dhfr, Dnajc8, Dstn, Dtx2, Dtymk, Dync1li2, Dysf, Ece1, Edf1, Efhd2, Ehd1, Ehd4, Eif2s1, Eif4a1, Eif4a3, Eif5a, Elovl2, Eng, Epha2, Erap1, Ercc3, Erh, Esam, Ext1, Fads1, Fastkd2, Fbxl15, Fkbp1a, Focad, Fuca1, Fuca2, G6pc3, Gale, Galk1, Galk2, Gcnt2, Ginm1, Gins2, Gjb2, Gnai2, Gorasp2, Gpn1, Gpx1, Gramd1b, Hbz, Hmgcl, Hnrnpab, Hspa4, Hspbp1, Icam2, Ier2, Ints10, Isoc1, Kdm8, Kremen1, Krt76, Lgals8, Lrrc42, Lrrfip1, M6pr, Macroh2a1, Mall, Map2k2, Mdh1, Mfap5, Slc61a1, Mgst3, Mllt3, Mlst8, Mpv17l2, Mras, Mrpl11, Mrpl22, Mrpl23, Mrpl53, Mrps21, Mrps23, Msh2 (PMID 30047161)
- Mtch2, Cops9, Myl9, Myo16, Myo1d, Myo5c, Naa38, Nck2, Nckap1, Ndufaf1, Ndufb6, Nedd8, Ninj1, Nme2, Nos3, Nsmce1, Nubp1, Nup205, Nup62, Nup93, Paqr4, Parva, Pcdh17, Pde12, Pet100, Pfn1, Pgam1, Pitpna, Plekhb2, Plekhd1, Pmepa1, Pnp, Podxl, Polr2d, Pomp, Ppa1, Ppdpf, Ppp1r14b, Ppp2r1b, Ppp2r5c, Ppp4r1, Prdx5, Prim2, Prkaca, Psma1, Psma7, Psmb2, Psmb3, Psmd1, Psmd3, Psmd9, Psme1, Psme2, Ptdss1, Ptges2, Ptpra, Purb, Rab13, Rab18, Rac1, Ralb, Ran, Ranbp6, Rap1gap2, Rapgef2, Rexo2, Rhbdl2, Romo1, Rpp21, Rps6ka1, Rragc, Rsph9, Rtcb, Ruvbl1, Sec13, Sema3f, Sema6d, Sez6, Sft2d1, Sgpl1, Shc1, Shc3, Sem1, Shkbp1, Sipa1l2, Slc20a2, Slc25a10, Slc25a24, Slc25a25, Slc25a29, Slc31a2, Slc37a3, Slc52a2, Slc5a6, Slirp, Snrpb, Snrpd3, Snx3, Spcs1, Spryd7, Srd5a3, Srp14, Strip1, Taf13, Taf2, Tamm41, Tbrg4, Tbx2, Tceal8, Tmem134, Tmem135, Tmem138, Tmem151a, Tmem181, Tmem184b, Tmem204, Tmem208, Tmem50a, Tmem54, Tnfrsf12a, Cnot12, Tpgs2, Tpm4, Tpmt, Tprg1l, Tprn, Traf4, Trak2, Trap1, Trappc3, Tuba3a, Uba1, Uba2, Uba3, Uba5, Ucp2, Uqcc2, Uxt, Vasp, Vps37b, Vwa1, Wdr1, Skic8, Wdr72, Ywhah, Zdhhc16, Zfand2a (PMID 30047161)
- Atp1a2, Cdc42ep3, Cyp26a1, Cyp2u1, Cyp51, Dact2, Dhcr7, Dusp5, Fdft1, Fgfbp3, Gbx2, Hmgcr, Hmgcs1, Hsd17b7, Idi1, Lhx1, Lrrc75a, Msmo1, Ndnf, Ngfr, Nsdhl, Rarb, Rasd1, Rflna, Sc5d, Scd, Scube1, Sqle, Srebf2, St3gal3, Stambpl1, Stard4, Trdmt1, Zfp496, Zfp703 (PMID 28970091)
- Akr7a3, Ces2, Cyp2j3, Gabrg3, Gstm3, Gulo, Hao2, Hspa4l, Klrg1, Tst, Ugt2b1 (PMID 16643972)
- ABCB1, Abcc3, ALDH1A4, Gsta5, Gstm4, Por, Ugt1a1, Zdhhc2 (PMID 19409404)
- Aldh1a1, Cyp1a1, Cyp2b2, Gsta2, UGT2B17 (PMID 17178689)
- App, Htatip2, Slco1a4, Ugt2a1 (PMID 19423681)
- Cyp1a2, Cyp2b1, Cyp3a2, Cyp3a23-3a1 (PMID 15603923)
- Il1b, Tgfb1 (PMID 34170130)

The compound results in decreased expression of mRNA:
- Ackr4, Actrt2, Adnp, Alk, Apip, Arhgef9, Arid4b, Atf4, Atp6v0e2, Atxn1l, Bckdha, Bles03, Bmp4, Brd2, Brpf1, Btf3, Cage1, Ca14, Ccl24, Ccnl1, Ccr9, Scart1, Cdh24, Ceacam20, Celf4, Chkb, Cngb1, Col4a5, Cox11, Crtap, Ctnnal1, Cul9, Cx3cr1, Cyp2ab1, Dazl, Ddx20, Gsdme, Dnah10, Dst, Dstyk, E2f8, Echdc2, Eef1a1, Emx2, Erc2, Extl3, Tasor, Fbxl22, Frmd6, Ganc, Gpbp1l1, Gramd1c, Gse1, Gstm5, Hdac5, Hes6, Hmg20a, Hoxa9, Hps4, Hrh4, Htr2b, Idnk, Ifnar2, Ift70b, Igf1r, Il4r, Insm2, Irs4, Kcng3, Kcnj9, Kdm3a, Kdm6b, Klhl26, Kmt2a, Lime1, Lin28a, Lrp11, Lrrn4cl, Lypd3, Lypd6, Mau2, Mbd1, Mchr1, Meis2, Mical2, Pals1, Mrgprb4, Mthfr, Mtif2, Mx2, Neu3, Neurod2, Neurog2, Nkd2, Nkx2-6, Nrbp2, Nrg1, Ntrk1, Nudt6, Oas1b, Pamr1, Pax3, Pcdhb21, Pias1, Pik3ip1, Plcb4, Pld3, Podxl2, Prlr, Prm1, Ptprq, Qsox1, Rad52, Rai1, Ralgapa1, Rbm39, Ripk1, Rmnd1, Rnf138, Rps28, RT1-M4, Rxfp3, Safb, Sag, Sec31a, Serpina11, Sh2d5, Shisa7, Sirpb2, Slc12a5, Slc27a2, Slc7a12, Slc7a3, Smim3, Snapc4, Mtcl1, Spag6, Spata6, Sptbn1, Sstr4, Stag1, Stat5a, Sts, Stxbp3, Szt2, Tcp11l2, Tex10, Thrsp, Tm4sf4, Tmem131 (PMID 30047161)
- Tmem229a, Tnk2, Top1, Tor1aip1, Trim34, Trmt10c, Trmt44, Ube2o, Uvssa, Vom2r18, Vom2r41, Vom2r55, Vwa7, Ypel3, Zbtb20, Zbtb48, Zc3h7b, Zfp277, Zfp37, Zfp467, Zfp541, Zfp867, Zfx, Zkscan3, Zpbp2, Zscan4f (PMID 30047161)
- Acsl5, Adgrv1, Adora2b, Ahctf1, Apoa4, Ccdc126, Cldn1, Crem, Cyp7b1, Elapor1, Itpr2, Pc, Pklr, Plpp3, Slc2a5 (PMID 19423681)
- Abca1, Arrdc4, Cyb561d1, Ifrd1, Klf10, Sec61a2, Txnip (PMID 28970091)
- Bax, Cyp2g1, Pacsin2, Srd5a1 (PMID 16643972)
- Ces1d, Cyp4a1, Cyp4a3 (PMID 19409404)

The compound affects the expression of mRNA:
- Cpt1a, Cyp2b3, Cyp3a23-3a1, Dio3, Ephx1, Gsr, Gsta1, Gstm1, Hmox1, Nqo1, Serpina1, Txnrd2 (PMID 17383973)

The compound results in increased expression of protein:
- Cyp1a1, Cyp1a2, Cyp2b1, Cyp2b2 (PMID 7986207)
- Casp3, Gfap, Ptgs2 (PMID 29852196)
- Col1a1, Snai1, Vim (PMID 34170130)

The compound results in decreased expression of protein:
- Cdh1, Gpt (PMID 34170130)
- Cyp2c11, Cyp2e1 (PMID 7986207)

The compound results in decreased activity of protein:
- Ache, Cat (PMID 29852196)

The compound results in increased activity of protein:
- Cyp1a1, Cyp1a2 (PMID 30293151)

Interactions in context:
- [the compound co-treated with carvacrol] results in decreased activity of ACHE protein (PMID 29852196)
- carvacrol inhibits the reaction [the compound results in increased expression of CASP3 protein] (PMID 29852196)
- carvacrol inhibits the reaction [the compound results in decreased activity of CAT protein] (PMID 29852196)
- [bitertanol co-treated with the compound co-treated with cypermethrin co-treated with Malathion co-treated with terbutylazine] results in increased expression of CYP19A1 mRNA (PMID 23954766)
- carvacrol inhibits the reaction [the compound results in increased expression of GFAP protein] (PMID 29852196)
- the compound binds to and results in increased activity of NR1I3 protein (PMID 29420809)
- carvacrol inhibits the reaction [the compound results in increased expression of PTGS2 protein] (PMID 29852196)

Effects on cell and tissue processes:
- the compound inhibits the reaction [Triiodothyronine results in increased cell population proliferation], in Pituitary Gland, Cell Line, Tumor (PMID 25684042)
- the compound results in decreased cell population proliferation, in Pituitary Gland, Cell Line, Tumor (PMID 25684042)
- the compound affects embryonic morphogenesis, in Embryo, Mammalian (PMID 28970091)
- carvacrol inhibits the reaction [the compound results in decreased exploration behavior] (PMID 29852196)
- the compound results in decreased exploration behavior (PMID 29852196)
- carvacrol inhibits the reaction [the compound results in decreased glutathione biosynthetic process], in Brain (PMID 29852196)
- the compound results in decreased glutathione biosynthetic process, in Brain (PMID 29852196)
- carvacrol inhibits the reaction [the compound results in increased lipid catabolic process], in Brain (PMID 29852196)
- the compound results in increased lipid catabolic process, in Brain (PMID 29852196)
- the compound results in increased microglial cell activation, in Brain (PMID 29852196)
- the compound results in increased necrotic cell death, in Cerebellum, Purkinje Cells (PMID 29852196)
- the compound results in increased necrotic cell death, in Hippocampus, Pyramidal Cells (PMID 29852196)
- carvacrol inhibits the reaction [the compound results in increased negative regulation of glutathione peroxidase activity], in Brain (PMID 30392869)
- the compound results in increased negative regulation of glutathione peroxidase activity, in Brain (PMID 30392869)
- carvacrol inhibits the reaction [the compound results in increased negative regulation of multicellular organism growth], in Brain (PMID 30392869)
- the compound results in increased negative regulation of multicellular organism growth, in Brain (PMID 30392869)
- carvacrol inhibits the reaction [the compound results in increased negative regulation of superoxide dismutase activity], in Brain (PMID 30392869)
- the compound results in increased negative regulation of superoxide dismutase activity, in Brain (PMID 30392869)
- the compound results in decreased testosterone biosynthetic process, in Plasma (PMID 28743513)
- carvacrol inhibits the reaction [the compound results in increased vacuole organization], in Cerebral Cortex, Extracellular Space (PMID 29852196)
- carvacrol inhibits the reaction [the compound results in increased vacuole organization], in Cerebral Cortex, Intracellular Space (PMID 29852196)
- the compound results in increased vacuole organization, in Cerebral Cortex, Extracellular Space (PMID 29852196)
- the compound results in increased vacuole organization, in Cerebral Cortex, Intracellular Space (PMID 29852196)
- carvacrol inhibits the reaction [the compound results in decreased visual learning] (PMID 29852196)
- the compound results in decreased visual learning (PMID 29852196)

Compound: propiconazole (MeSH C045950)
